Candidate Homo sapiens genes, from OCR of the figure and alias matching: DHFR, FOLR1, FOSL1, RABEP2, FOLR2, SLC2A1, TLR9, NFKB1, NT5C2, IMPA1, BRAP, STING1, APRT, MFAP1, XDH

Caption: Schematic representation of the main metabolic pathways involved in cancer. The red line indicates the reduction in xanthine oxidase (XOR) expression, which is correlated with various forms of cancer. Folate, as 5-MTHF helps convert homocysteine to methionine, essential for DNA methylation. However, folate deficiency or excess can disrupt DNA repair and cell replication. Additionally, folate receptors (FR-α and FR-β) are overexpressed in many tumors. In cancer cells, purine nucleotides are synthesized via the de novo biosynthetic pathway: PRPP is generated directly to form IMP, which in turn contributes to the production of various intermediates such as AMP, GMP, and inosine. Hypoxanthine, a key purine derivative, is linked to tumor progression. Loss of xanthine oxidase (XOR) expression is related to various forms of cancer. The exDNA acts as a ligand for Toll-like receptor 9 (TLR9) and activates the NF-kB pathway, enhancing tumor-promoted inflammation. Cyclic GMP-AMP (cGAMP), synthesized in response to DNA damage, activates the STING pathway, supporting tumor inflammation. Created with BioRender.com
Paper: Endoplasmic Reticulum Stress and Its Role in Metabolic Reprogramming of Cancer. Salvatore Zarrella, et al. Metabolites. 2025 Apr;15(4). PMC12029571, F3
Pathway figure: Main metabolic pathways involved in cancer
